Pathway: AMP biosynthesis via salvage pathway
Organism: Pectobacterium atrosepticum (strain SCRI 1043 / ATCC BAA-672) (Erwinia carotovora subsp. atroseptica)

Class: Purine metabolism

Sub-pathway: AMP from ADP
Step 1 of 1: Adenylate kinase, gene adk (ECA1180), UniProt Q6D7Z5, EC 2.7.4.3
  AMP + ATP = 2 ADP [RHEA:12973]
  Location: Cytoplasm
  Evidence for the pathway: by sequence model

Sub-pathway: AMP from adenine
Step 1 of 1: Adenine phosphoribosyltransferase, gene apt (ECA1175), UniProt Q6D800, EC 2.4.2.7
  AMP + diphosphate = 5-phospho-alpha-D-ribose 1-diphosphate + adenine [RHEA:16609]
  Location: Cytoplasm
  Function: Catalyzes a salvage reaction resulting in the formation of AMP, that is energically less costly than de novo synthesis.
  Evidence for the pathway: by sequence model
